Organism: Arabidopsis thaliana
EC: 4.1.1.50

Reactions catalysed
L-Lysine + Hydrogen Ion => Carbon dioxide + Cadaverine

Function
Essential for biosynthesis of the polyamines spermidine and spermine. Essential for polyamine homeostasis, and normal plant embryogenesis, growth and development.

Enzyme or complex: S-adenosylmethionine decarboxylase proenzyme 1 (SAMDC1, UniProt Q96286)